# NuA4/Tip60-HAT complex A

Organism: Homo sapiens

## Subunits
Actin-like protein 6A (ACTL6A, UniProt O96019). Involved in transcriptional activation and repression of select genes by chromatin remodeling (alteration of DNA-nucleosome topology). Required for maximal ATPase activity of SMARCA4/BRG1/BAF190A and for association of the SMARCA4/BRG1/BAF190A containing remodeling complex BAF with chromatin/nuclear matrix. Belongs to the neural progenitors-specific chromatin remodeling complex (npBAF complex) and is required for the proliferation of neural progenitors. During neural development a switch from a stem/progenitor to a post-mitotic chromatin remodeling mechanism occurs as neurons exit the cell cycle and become committed to their adult state. The transition from proliferating neural stem/progenitor cells to post-mitotic neurons requires a switch in subunit composition of the npBAF and nBAF complexes. As neural progenitors exit mitosis and differentiate into neurons, npBAF complexes which contain ACTL6A/BAF53A and PHF10/BAF45A, are exchanged for homologous alternative ACTL6B/BAF53B and DPF1/BAF45B or DPF3/BAF45C subunits in neuron-specific complexes (nBAF). The npBAF complex is essential for the self-renewal/proliferative capacity of the multipotent neural stem cells. The nBAF complex along with CREST plays a role regulating the activity of genes essential for dendrite growth (By similarity). Component of the NuA4 histone acetyltransferase (HAT) complex which is involved in transcriptional activation of select genes principally by acetylation of nucleosomal histones H4 and H2A. This modification may both alter nucleosome - DNA interactions and promote interaction of the modified histones with other proteins which positively regulate transcription. This complex may be required for the activation of transcriptional programs associated with oncogene and proto-oncogene mediated growth induction, tumor suppressor mediated growth arrest and replicative senescence, apoptosis, and DNA repair. NuA4 may also play a direct role in DNA repair when recruited to sites of DNA damage. Putative core component of the chromatin remodeling INO80 complex which is involved in transcriptional regulation, DNA replication and probably DNA repair.
Bromodomain-containing protein 8 (BRD8, UniProt Q9H0E9). May act as a coactivator during transcriptional activation by hormone-activated nuclear receptors (NR). Isoform 2 stimulates transcriptional activation by AR/DHTR, ESR1/NR3A1, RXRA/NR2B1 and THRB/ERBA2. At least isoform 1 and isoform 2 are components of the NuA4 histone acetyltransferase (HAT) complex which is involved in transcriptional activation of select genes principally by acetylation of nucleosomal histones H4 and H2A. This modification may both alter nucleosome - DNA interactions and promote interaction of the modified histones with other proteins which positively regulate transcription. This complex may be required for the activation of transcriptional programs associated with oncogene and proto-oncogene mediated growth induction, tumor suppressor mediated growth arrest and replicative senescence, apoptosis, and DNA repair. NuA4 may also play a direct role in DNA repair when recruited to sites of DNA damage. Component of a SWR1-like complex that specifically mediates the removal of histone H2A.Z/H2AFZ from the nucleosome.
Chromatin modification-related protein MEAF6 (MEAF6, UniProt Q9HAF1). Component of the NuA4 histone acetyltransferase complex which is involved in transcriptional activation of select genes principally by acetylation of nucleosomal histone H4 and H2A. This modification may both alter nucleosome - DNA interactions and promote interaction of the modified histones with other proteins which positively regulate transcription. Component of the HBO1 complex which has a histone H4-specific acetyltransferase activity, a reduced activity toward histone H3 and is responsible for the bulk of histone H4 acetylation in vivo. Component of the MOZ/MORF complex which has a histone H3 acetyltransferase activity.
DNA methyltransferase 1-associated protein 1 (DMAP1, UniProt Q9NPF5). Involved in transcription repression and activation. Its interaction with HDAC2 may provide a mechanism for histone deacetylation in heterochromatin following replication of DNA at late firing origins. Can also repress transcription independently of histone deacetylase activity. May specifically potentiate DAXX-mediated repression of glucocorticoid receptor-dependent transcription. Component of the NuA4 histone acetyltransferase (HAT) complex which is involved in transcriptional activation of select genes principally by acetylation of nucleosomal histones H4 and H2A. This modification may both alter nucleosome - DNA interactions and promote interaction of the modified histones with other proteins which positively regulate transcription. This complex may be required for the activation of transcriptional programs associated with oncogene and proto-oncogene mediated growth induction, tumor suppressor mediated growth arrest and replicative senescence, apoptosis, and DNA repair. NuA4 may also play a direct role in DNA repair when recruited to sites of DNA damage. Participates in the nuclear localization of URI1 and increases its transcriptional corepressor activity.
E1A-binding protein p400 (EP400, UniProt Q96L91), EC 3.6.4.-. Component of the NuA4 histone acetyltransferase complex which is involved in transcriptional activation of select genes principally by acetylation of nucleosomal histones H4 and H2A. This modification may both alter nucleosome - DNA interactions and promote interaction of the modified histones with other proteins which positively regulate transcription. May be required for transcriptional activation of E2F1 and MYC target genes during cellular proliferation. The NuA4 complex ATPase and helicase activities seem to be, at least in part, contributed by the association of RUVBL1 and RUVBL2 with EP400. May regulate ZNF42 transcription activity. Component of a SWR1-like complex that specifically mediates the removal of histone H2A.Z/H2AFZ from the nucleosome.
Enhancer of polycomb homolog 1 (EPC1, UniProt Q9H2F5). Component of the NuA4 histone acetyltransferase (HAT) complex which is involved in transcriptional activation of select genes principally by acetylation of nucleosomal histones H4 and H2A. This modification may both alter nucleosome - DNA interactions and promote interaction of the modified histones with other proteins which positively regulate transcription. This complex may be required for the activation of transcriptional programs associated with oncogene and proto-oncogene mediated growth induction, tumor suppressor mediated growth arrest and replicative senescence, apoptosis, and DNA repair. NuA4 may also play a direct role in DNA repair when directly recruited to sites of DNA damage.
Enhancer of polycomb homolog 2 (EPC2, UniProt Q52LR7). May play a role in transcription or DNA repair.
Histone acetyltransferase KAT5 (KAT5, UniProt Q92993), EC 2.3.1.48. Catalytic subunit of the NuA4 histone acetyltransferase complex which is involved in transcriptional activation of select genes principally by acetylation of nucleosomal histones H4 and H2A. This modification may both alter nucleosome-DNA interactions and promote interaction of the modified histones with other proteins which positively regulate transcription. This complex may be required for the activation of transcriptional programs associated with oncogene and proto-oncogene mediated growth induction, tumor suppressor mediated growth arrest and replicative senescence, apoptosis, and DNA repair. NuA4 may also play a direct role in DNA repair when recruited to sites of DNA damage. Directly acetylates and activates ATM. In case of HIV-1 infection, interaction with the viral Tat protein leads to KAT5 polyubiquitination and targets it to degradation.
Inhibitor of growth protein 3 (ING3, UniProt Q9NXR8). Component of the NuA4 histone acetyltransferase (HAT) complex which is involved in transcriptional activation of select genes principally by acetylation of nucleosomal histones H4 and H2A. This modification may both alter nucleosome - DNA interactions and promote interaction of the modified histones with other proteins which positively regulate transcription. This complex may be required for the activation of transcriptional programs associated with oncogene and proto-oncogene mediated growth induction, tumor suppressor mediated growth arrest and replicative senescence, apoptosis, and DNA repair. NuA4 may also play a direct role in DNA repair when directly recruited to sites of DNA damage. Component of a SWR1-like complex that specifically mediates the removal of histone H2A.Z/H2AFZ from the nucleosome.
Mortality factor 4-like protein 1 (MORF4L1, UniProt Q9UBU8). Component of the NuA4 histone acetyltransferase (HAT) complex which is involved in transcriptional activation of select genes principally by acetylation of nucleosomal histones H4 and H2A. This modification may both alter nucleosome - DNA interactions and promote interaction of the modified histones with other proteins which positively regulate transcription. This complex may be required for the activation of transcriptional programs associated with oncogene and proto-oncogene mediated growth induction, tumor suppressor mediated growth arrest and replicative senescence, apoptosis, and DNA repair. The NuA4 complex ATPase and helicase activities seem to be, at least in part, contributed by the association of RUVBL1 and RUVBL2 with EP400. NuA4 may also play a direct role in DNA repair when directly recruited to sites of DNA damage. Also component of the mSin3A complex which acts to repress transcription by deacetylation of nucleosomal histones. Required for homologous recombination repair (HRR) and resistance to mitomycin C (MMC). Involved in the localization of PALB2, BRCA2 and RAD51, but not BRCA1, to DNA-damage foci.
MRG/MORF4L-binding protein (MRGBP, UniProt Q9NV56). Component of the NuA4 histone acetyltransferase (HAT) complex which is involved in transcriptional activation of select genes principally by acetylation of nucleosomal histones H4 and H2A. This modification may both alter nucleosome - DNA interactions and promote interaction of the modified histones with other proteins which positively regulate transcription. This complex may be required for the activation of transcriptional programs associated with oncogene and proto-oncogene mediated growth induction, tumor suppressor mediated growth arrest and replicative senescence, apoptosis, and DNA repair. NuA4 may also play a direct role in DNA repair when recruited to sites of DNA damage.
RuvB-like 1 (RUVBL1, UniProt Q9Y265), EC 3.6.4.12. Possesses single-stranded DNA-stimulated ATPase and ATP-dependent DNA helicase (3' to 5') activity; hexamerization is thought to be critical for ATP hydrolysis and adjacent subunits in the ring-like structure contribute to the ATPase activity. Component of the NuA4 histone acetyltransferase complex which is involved in transcriptional activation of select genes principally by acetylation of nucleosomal histones H4 and H2A. This modification may both alter nucleosome - DNA interactions and promote interaction of the modified histones with other proteins which positively regulate transcription. This complex may be required for the activation of transcriptional programs associated with oncogene and proto-oncogene mediated growth induction, tumor suppressor mediated growth arrest and replicative senescence, apoptosis, and DNA repair. The NuA4 complex ATPase and helicase activities seem to be, at least in part, contributed by the association of RUVBL1 and RUVBL2 with EP400. NuA4 may also play a direct role in DNA repair when recruited to sites of DNA damage. Proposed core component of the chromatin remodeling INO80 complex which is involved in transcriptional regulation, DNA replication and probably DNA repair. Plays an essential role in oncogenic transformation by MYC and also modulates transcriptional activation by the LEF1/TCF1-CTNNB1 complex. Essential for cell proliferation. May be able to bind plasminogen at cell surface and enhance plasminogen activation.
RuvB-like 2 (RUVBL2, UniProt Q9Y230), EC 3.6.4.12. Possesses single-stranded DNA-stimulated ATPase and ATP-dependent DNA helicase (5' to 3') activity; hexamerization is thought to be critical for ATP hydrolysis and adjacent subunits in the ring-like structure contribute to the ATPase activity. Component of the NuA4 histone acetyltransferase complex which is involved in transcriptional activation of select genes principally by acetylation of nucleosomal histones H4 and H2A. This modification may both alter nucleosome - DNA interactions and promote interaction of the modified histones with other proteins which positively regulate transcription. This complex may be required for the activation of transcriptional programs associated with oncogene and proto-oncogene mediated growth induction, tumor suppressor mediated growth arrest and replicative senescence, apoptosis, and DNA repair. The NuA4 complex ATPase and helicase activities seem to be, at least in part, contributed by the association of RUVBL1 and RUVBL2 with EP400. NuA4 may also play a direct role in DNA repair when recruited to sites of DNA damage. Proposed core component of the chromatin remodeling INO80 complex which is involved in transcriptional regulation, DNA replication and probably DNA repair. Plays an essential role in oncogenic transformation by MYC and also modulates transcriptional activation by the LEF1/TCF1-CTNNB1 complex. May also inhibit the transcriptional activity of ATF2.
Transformation/transcription domain-associated protein (TRRAP, UniProt Q9Y4A5). Adapter protein, which is found in various multiprotein chromatin complexes with histone acetyltransferase activity (HAT), which gives a specific tag for epigenetic transcription activation. Component of the NuA4 histone acetyltransferase complex which is responsible for acetylation of nucleosomal histones H4 and H2A. Plays a central role in MYC transcription activation, and also participates in cell transformation by MYC. Required for p53/TP53-, E2F1- and E2F4-mediated transcription activation. Also involved in transcription activation mediated by the adenovirus E1A, a viral oncoprotein that deregulates transcription of key genes. Probably acts by linking transcription factors such as E1A, MYC or E2F1 to HAT complexes such as STAGA thereby allowing transcription activation. Probably not required in the steps following histone acetylation in processes of transcription activation. May be required for the mitotic checkpoint and normal cell cycle progression. Component of a SWR1-like complex that specifically mediates the removal of histone H2A.Z/H2AFZ from the nucleosome.
YEATS domain-containing protein 4 (YEATS4, UniProt O95619). Component of the NuA4 histone acetyltransferase (HAT) complex which is involved in transcriptional activation of select genes principally by acetylation of nucleosomal histones H4 and H2A. This modification may both alter nucleosome - DNA interactions and promote interaction of the modified histones with other proteins which positively regulate transcription. This complex may be required for the activation of transcriptional programs associated with oncogene and proto-oncogene mediated growth induction, tumor suppressor mediated growth arrest and replicative senescence, apoptosis, and DNA repair. NuA4 may also play a direct role in DNA repair when recruited to sites of DNA damage.